Reaction: O2 + 2 3-(4-Hydroxyphenyl)pyruvate <-> 2 CO2 + 2 4-Hydroxyphenylacetate (SABIO-RK)